Organisms with evidence: Rosa chinensis, Rosa hybrid cultivar
Source: MetaCyc

Reactions in order:
1. S-adenosyl-L-methionine + phloroglucinol => H+ + 3,5-dihydroxyanisole + S-adenosyl-L-homocysteine (EC 2.1.1.-)
   enzyme: phloroglucinol O-methyltransferase [Rosa chinensis], encoded by POMT (Q6L8K4)
2. S-adenosyl-L-methionine + 3,5-dihydroxyanisole => H+ + 3,5-dimethoxyphenol + S-adenosyl-L-homocysteine (EC 2.1.1.-)
   enzyme: 3,5-dihydroxyanisole O-methyltransferase [Rosa hybrid cultivar], encoded by OOMT1 (Q8L5K8), OOMT2 (Q8L5K7), oomt3 (Q8GU22)
   enzyme: 3,5-dihydroxyanisole O-methyltransferase [Rosa chinensis], encoded by oomt1 (Q8GU24), RcOMT2 (Q7X9J0)
3. S-adenosyl-L-methionine + 3,5-dimethoxyphenol => H+ + 1,3,5-trimethoxybenzene + S-adenosyl-L-homocysteine (EC 2.1.1.-)
   enzyme: 3,5-dimethoxyphenol O-methyltransferase [Rosa hybrid cultivar], encoded by OOMT2 (Q8L5K7), OOMT1 (Q8L5K8)
   enzyme: 3,5-dimethoxyphenol O-methyltransferase [Rosa chinensis], encoded by RcOMT2 (Q7X9J0)

Genes (6): POMT, OOMT1, oomt1, OOMT2, oomt3, RcOMT2

The pathway described above is: 1,3,5-trimethoxybenzene biosynthesis

Identifier: PWY-5765
Synonyms: trimethoxybenzene biosynthesis; TMB biosynthesis
Pathway class: Aromatic Compound Biosynthesis; Aroma Compound Biosynthesis
Expected taxonomic range: Rosales
